A drug group

## Class
* Gastrointestinal agent
* DG01559  5-HT4-receptor antagonist
* Metabolizing enzyme substrate
* DG02924  UGT substrate

This drug group is Tegaserod.
KEGG drug group DG00081

## Members
* D06056  Tegaserod (USAN/INN)
* D02730  Tegaserod maleate (USAN)

## Comment
* ATC code: A06AX06
